EC 1.5.1.34: 6,7-dihydropteridine reductase (BRENDA) (part 2 of 3)

Waring, P. The time-dependent inactivation of human brain dihydropteridine reductase by the oxidation products of L-dopa (1986), Eur. J. Biochem., 155, 305-310.
Organisms: Homo sapiens
Inhibitors (-): dopachrome (0.6 mM, 50% inhibition); L-beta-3,4-dihydroxyphenylalanine (0.8 mM, 50% inhibition after 3 h, 80% inhibition after 16 h due to oxidation of L-DOPA to dopachrome which inhibits the enzyme); quinone products of L-DOPA oxidation are responsible for the time-dependent inactivation of the enzyme
Source tissue: brain

Shen, R.S.; Smith, R.V.; Davis, P.J.; Brubaker, A.; Abell, C.W. Dopamine-derived tetrahydroisoquinolines. Novel inhibitors of dihydropteridine reductase (1982), J. Biol. Chem., 257, 7294-7297.
Organisms: Homo sapiens
Inhibitors (-): 3',4'-deoxynorlaudanosolinecarboxylic acid (noncompetitive vs. quinoid 2-amino-6,7-dimethyl-4-hydroxydihydropteridine and NADH); aminopterin; dopamine (noncompetitive vs. quinonoid 2-amino-6,7-dimethyl-4-hydroxydihydropteridine); higenamine (noncompetitive vs. quinoid 2-amino-6,7-dimethyl-4-hydroxydihydropteridine and NADH); higenamine-1-carboxylic acid (noncompetitive vs. quinoid 2-amino-6,7-dimethyl-4-hydroxydihydropteridine); phenylpyruvate; salsolinol (noncompetitive vs. quinoid 2-amino-6,7-dimethyl-4-hydroxydihydropteridine)
Ki: 0.0015 mM for higenamine (vs. quinonoid 2-amino-6,7-dimethyl-4-hydroxydihydropteridine); 0.0023 mM for higenamine (vs. NADH); 0.0045 mM for higenamine-1-carboxylic acid (vs. quinonoid 2-amino-6,7-dimethyl-4-hydroxydihydropteridine); 0.006 mM for dopamine (vs. NADH); 0.0065 mM for dopamine (vs. quinonoid 2-amino-6,7-dimethyl-4-hydroxydihydropteridine); 0.01 mM for aminopterin (noncompetitive vs. quinonoid 2-amino-6,7-dimethyl-4-hydroxydihydropteridine); 0.01 mM for phenylpyruvic acid (uncompetitive vs. quinonoid 2-amino-6,7-dimethyl-4-hydroxydihydropteridine); 0.011 mM for aminopterin (noncompetitive vs. NADH); 0.014 mM for 3',4'-deoxynorlaudanosoline-carboxylic acid (vs. quinonoid 2-amino-6,7-dimethyl-4-hydroxydihydropteridine); 0.031 mM for 3',4'-deoxynorlaudanosoline-carboxylic acid (vs. NADH); 0.09 mM for salsolinol
Source tissue: liver

Nakanishi, N.; Hirayama, K.; Yamada, S. A simple procedure for purification of NADH-specific dihydropteridine reductase from mammalian liver (1982), J. Biochem., 92, 1033-1040.
Organisms: Bos taurus, Homo sapiens, Rattus norvegicus
Natural substrates and products: quinonoid 7,8-(6H)-dihydrobiopterin + NAD(P)H -> 5,6,7,8-tetrahydrobiopterin + NAD(P)+ [Homo sapiens, Bos taurus]; quinonoid 7,8-(6H)-dihydrobiopterin + NAD(P)H -> 5,6,7,8-tetrahydrobiopterin + NAD(P)+ (essential component of catecholamine biosynthetic metabolism) [Rattus norvegicus]
Substrates and products: quinonoiddihydro-6-methylpterin + NADH + H+ <=> ? [Rattus norvegicus]
KM: 0.00085 mM for NADH [Rattus norvegicus]; 0.00085 mM for NADH (NADH-specific liver enzyme) [Rattus norvegicus]; 0.0034 mM for quinonoiddihydro-6-methylpterin [Rattus norvegicus]; 0.076 mM for NADPH (NADH-specific liver enzyme) [Rattus norvegicus]
Specific activity: 20.2 µmol/min/mg (NADH-specific liver enzyme) [Homo sapiens]; 24 µmol/min/mg (NADH-specific liver enzyme) [Rattus norvegicus]; 26.2 µmol/min/mg (NADH-specific liver enzyme) [Bos taurus]; 64.2 µmol/min/mg [Rattus norvegicus]
Source tissue: liver [Homo sapiens, Rattus norvegicus, Bos taurus]
Subunits: dimer [Homo sapiens, Bos taurus]; dimer (2 * 25000, NADH-specific liver enzyme, SDS-PAGE) [Rattus norvegicus]
Molecular weight: 25000 Da (2 * 25000, NADH-specific liver enzyme, SDS-PAGE) [Rattus norvegicus]; 49000 Da [Bos taurus]; 49000 Da (NADH-specific liver enzyme, gel filtration) [Rattus norvegicus]
pH optimum: 7.6 (NADH-specific liver enzyme) [Rattus norvegicus]
Purification: simple two step procedure i.e. affinity chromatography on Matrex gel blue A and hydrophobic chromatography on phenyl-Sepharose [Homo sapiens, Rattus norvegicus, Bos taurus]

Musacchio, J.M. Beef adrenal medulla dihydropteridine reductase (1969), Biochim. Biophys. Acta, 191, 485-487.
Organisms: Bos taurus
Natural substrates and products: quinonoid 7,8-(6H)-dihydrobiopterin + NAD(P)H -> 5,6,7,8-tetrahydrobiopterin + NAD(P)+ (may also have an important role in regulation of catecholamine synthesis)
Substrates and products: quinonoid 6,7-dimethyl-7,8-(6H)-dihydropterin + NAD(P)H -> 6,7-dimethyl-5,6,7,8-tetrahydropterin + NAD(P)+ (enzyme from adrenal medulla)
Cofactors: NADH (utilizes both NADH and NADPH); NADPH (utilizes both NADH and NADPH)
Inhibitors (-): aminopterin (no inhibition up to 0.1 mM); methotrexate (no inhibition up to 0.1 mM); enzyme from adrenal medulla, not inhibited by aminopterin and methotrexate
Source tissue: adrenal medulla
Thermal stability: 80 °C (1 min, inactivation)

Nielsen, K.H.; Simonsen, V.; Lind, K.E. Dihydropteridine reductase. A method for the measurement of activity, and investigations of the specificity for NADH and NADPH (1969), Eur. J. Biochem., 9, 497-502.
Organisms: Bos taurus, Felis catus, Oryctolagus cuniculus, Ovis aries, Rattus norvegicus
Substrates and products: 6-methyl-dihydropterin + NADH + H+ <=> 6-methyl-tetrahydropterin + NAD+ [Rattus norvegicus]
Cofactors: NADH (utilizes both NADH and NADPH) [Rattus norvegicus, Bos taurus, Oryctolagus cuniculus, Ovis aries, Felis catus]; NADH (enzyme prefers NADH) [Rattus norvegicus, Bos taurus, Oryctolagus cuniculus, Ovis aries, Felis catus]; NADPH (utilizes both NADH and NADPH) [Rattus norvegicus, Bos taurus, Oryctolagus cuniculus, Ovis aries, Felis catus]; NADPH (NADH is preferred) [Rattus norvegicus, Bos taurus, Oryctolagus cuniculus, Ovis aries, Felis catus]
KM: 0.035 mM for 6-Methyl-dihydropterin [Rattus norvegicus]
Specific activity: 0.00264 mmol/min/0.001 ml liver extract, cofactor NADH, 0.00006 mmol/min/0.001 ml liver extract, cofactor NADPH [Oryctolagus cuniculus]; 0.00261 mmol/min/0.001 ml liver extract, cofactor NADH, 0.00007 mmol/min/0.001 ml liver extract, cofactor NADPH [Felis catus]; 0.0013 mmol/min/0.001 ml liver extract, cofactor NADH, 0.00009 mmol/min/0.001 ml liver extract, cofactor NADPH [Ovis aries]; 0.0027 mmol/min/0.001 ml liver extract, cofactor NADH, 0.0001 mmol/min/0.001 ml liver extract, cofactor NADPH [Oryctolagus cuniculus]; 0.00205 mmol/min/0.001 ml liver extract, cofactor NADH, 0.00008 mmol/min/0.001 ml liver extract, cofactor NADPH [Bos taurus]

Hirayama, K.; Nakanisi, N.; Sueoka, T.; Katoh, S.; Yamada, S. Dihydropteridine reductase and tetrahydropterin in Crithidia fasciculata cells (1980), Biochim. Biophys. Acta, 612, 337-343.
Organisms: Crithidia fasciculata
Substrates and products: quinonoid 7,8-(6H)-dihydrobiopterin + NAD(P)H -> 5,6,7,8-tetrahydrobiopterin + NAD(P)+ (more specific for NADH, 50% activity with NADPH, no activity with biopterin and 7,8-dihydrobiopterin); quinonoid dihydrobiopterin + NADH + H+ <=> 5,6,7,8-tetrahydrobiopterin + NAD+
Cofactors: NADH (utilizes both NADH and NADPH); NADH (enzyme prefers NADH); NADPH (utilizes both NADH and NADPH); NADPH (NADH is preferred)
Inhibitors (-): aminopterin (1 mM, 50% inhibition); methopterin (1 mM, 10% inhibition)
KM: 0.0028 mM for NADH; 0.0088 mM for NADPH
Molecular weight: 55000 Da (gel filtration)
pH stability: 6.5-8 (unstable below and above)
Stability: not stable during gel filtration; unstable to (NH4)2SO4 precipitation
Storage: -80°C, 40 mM potassium phosphate buffer, pH 6.8, stable for at least a week

Firgaira, F.A.; Cotton, G.H.; Danks, D.M. Isolation and characterization of dihydropteridine reductase from human liver (1981), Biochem. J., 197, 31-43.
Organisms: Homo sapiens
Natural substrates and products: quinonoid 7,8-(6H)-dihydrobiopterin + NAD(P)H -> 5,6,7,8-tetrahydrobiopterin + NAD(P)+ (essential enzyme component of the complex system catalyzing hydroxylation of phenylalanine, tyrosine and tryptophan)
Substrates and products: 2-amino-4-hydroxy-6,7-dimethyl-quinonoid-dihydropteridine + NAD(P)H -> 2-amino-4-hydroxy-6,7-dimethyltetrahydropteridine + NAD(P)+ (NADH is 20fold more effective than NADPH); 6,7-dihydropteridine + NADH -> (6R)-L-erythro-5,6,7,8-tetrahydrobiopterin + NAD+; quinoid dihydrobiopterin + NAD(P)H -> tetrahydrobiopterin + NAD(P)+ (NADH is 2.5fold more effective than NADPH)
Cofactors: NADH (utilizes both NADH and NADPH); NADH (enzyme prefers NADH); NADPH (utilizes both NADH and NADPH); NADPH (NADH is preferred)
Inhibitors (-): 5,5'-dithiobis(2-nitrobenzoate) (0.1 mM, 60% inhibition); CoCl2 (0.01 mM, 30% inhibition); HgCl2 (0.0001 mM, 60% inhibition); iodoacetamide; not inhibited by EDTA, o-phenanthroline, and 2,2'-bipyridyl; N-ethylmaleimide (1 mM, 76% inhibition); p-chloromercuribenzoate (0.01 mM, 70% inhibition); tetrahydrobiopterin (above 0.05 mM, substrate inhibition)
KM: 0.017 mM for tetrahydrobiopterin; 0.029 mM for NADH; 0.036 mM for 2-amino-4-hydroxy-6,7-dimethyl-5,6,7,8-tetrahydropteridine; 0.77 mM for NADPH
kcat: 200 s-1 for tetrahydrobiopterin; 510 s-1 for 2-amino-4-hydroxy-6,7-dimethyl-5,6,7,8-tetrahydropteridine
Specific activity: 422 µmol/min/mg
Source tissue: liver
Subunits: dimer (2 * 26000, SDS-PAGE)
Molecular weight: 26000 Da (2 * 26000, SDS-PAGE); 47500 Da; 50000 Da; 54000 Da (gradient PAGE)
pH optimum: 7.2
Temperature optimum: 37 °C

Nakanishi, N.; Hasegawa, H.; Watabe, S. A new enzyme, NADPH-dihydropteridine reductase in bovine liver (1977), J. Biochem., 81, 681-685.
Organisms: Bos taurus
Substrates and products: quinonoid 6,7-dimethyl-7,8-(6H)-dihydropterin + NAD(P)H -> 6,7-dimethyl-5,6,7,8-tetrahydropterin + NAD(P)+; quinonoid 6-methyl-7,8-(6H)-dihydropterin + NAD(P)H -> 6-methyl-5,6,7,8-tetrahydropterin + NAD(P)+ (NADPH-specific enzyme from liver, NADPH is 660times more effective than NADH); quinonoid 7,8-(6H)-dihydrobiopterin + NAD(P)H -> 5,6,7,8-tetrahydrobiopterin + NAD(P)+
Specific activity: 0.431 µmol/min/mg (NADPH-specific enzyme from liver)
Source tissue: liver
Molecular weight: 70000 Da (gradient PAGE)
Storage: -80°C, stable for at least 3 months

Craine, J.E.; Hall, E.S.; Kaufman, S. The isolation and characterization of dihydropteridine reductase from sheep liver (1972), J. Biol. Chem., 247, 6082-6091.
Organisms: Homo sapiens, Ovis aries, Rattus norvegicus
Substrates and products: 6,7-dihydropteridine + NADH -> (6R)-L-erythro-5,6,7,8-tetrahydrobiopterin + NAD+ [Homo sapiens]; 6,7-dimethyl-5,6,7,8-tetrahydropterin + NAD+ <=> 6,7-dimethyl-7,8-dihydropterin + NADH + H+ [Ovis aries]; 6,7-dimethyl-5,6,7,8-tetrahydropterin + NADP+ <=> 6,7-dimethyl-7,8-dihydropterin + NADPH + H+ [Ovis aries]; quinonoid 7,8-(6H)-dihydrobiopterin + NAD(P)H -> 5,6,7,8-tetrahydrobiopterin + NAD(P)+ [Ovis aries]; quinonoid 7,8-(6H)-dihydrobiopterin + NAD(P)H -> 5,6,7,8-tetrahydrobiopterin + NAD(P)+ (enzyme prefers NADH) [Ovis aries]
Cofactors: NADH (utilizes both NADH and NADPH) [Homo sapiens, Rattus norvegicus, Ovis aries]; NADH (enzyme prefers NADH) [Homo sapiens, Rattus norvegicus, Ovis aries]; NADPH (utilizes both NADH and NADPH) [Homo sapiens, Rattus norvegicus, Ovis aries]; NADPH (NADH is preferred) [Homo sapiens, Rattus norvegicus, Ovis aries]
Inhibitors (-): methotrexate [Ovis aries]
Ki: 0.038 mM for methotrexate [Ovis aries]
KM: 0.0009 mM for tetrahydrobiopterin (cofactor NADPH) [Ovis aries]; 0.001 mM for tetrahydrobiopterin (cofactor NADH) [Ovis aries]; 0.0011 mM for tetrahydrobiopterin [Homo sapiens, Rattus norvegicus]; 0.0022 mM for NADH [Rattus norvegicus]; 0.004 mM for NADH (substrate tetrahydrobiopterin) [Ovis aries]; 0.0057 mM for NADH (substrate 6,7-dimethyl-5,6,7,8-tetrahydrobiopterin) [Ovis aries]; 0.0063 mM for 6,7-dimethyl-5,6,7,8-tetrahydrobiopterin (cofactor NADPH) [Ovis aries]; 0.008 mM for NADH [Homo sapiens]; 0.0152 mM for 6,7-dimethyl-5,6,7,8-tetrahydrobiopterin (cofactor NADH) [Ovis aries]; 0.0709 mM for NADPH (substrate tetrahydrobiopterin) [Ovis aries]; 0.0806 mM for NADPH (substrate 6,7-dimethyl-5,6,7,8-tetrahydrobiopterin) [Ovis aries]; 0.1 mM for NADPH [Rattus norvegicus]; 0.11 mM for NADPH [Homo sapiens]
Specific activity: 2.51 µmol/min/mg [Homo sapiens]; 3.64 µmol/min/mg [Rattus norvegicus]; 15.6 µmol/min/mg [Ovis aries]
Source tissue: adrenal medulla [Ovis aries]; brain [Homo sapiens, Ovis aries]; kidney [Ovis aries]; liver [Homo sapiens, Rattus norvegicus, Ovis aries]; spleen [Ovis aries]
Subunits: dimer [Homo sapiens, Rattus norvegicus]; dimer (2 * 21000, liver, SDS-PAGE) [Ovis aries]
Molecular weight: 21000 Da (2 * 21000, liver, SDS-PAGE) [Ovis aries]; 41000 Da (gradient PAGE) [Ovis aries]

Lind, K.E. Dihydropteridine reductase. Investigation of the specificity for quinoid dihydropteridine and the inhibition by 2,4-diaminopteridines (1972), Eur. J. Biochem., 25, 560-562.
Organisms: Rattus norvegicus
Substrates and products: 2-amino-4-hydroxy-6,7-dimethyl-quinonoid-dihydropteridine + NAD(P)H -> 2-amino-4-hydroxy-6,7-dimethyltetrahydropteridine + NAD(P)+; 2-amino-4-hydroxy-6-methyl-dihydropteridine + NAD(P)H -> 2-amino-4-hydroxy-6-methyl-tetrahydropteridine + NAD(P)+; 2-amino-4-hydroxy-7-methyl-dihydropteridine + NAD(P)H -> 2-amino-4-hydroxy-7-methyl-tetrahydropteridine + NAD(P)+; dihydropteroic acid + NAD(P)H -> tetrahydropteroate + NAD(P)+; dihydropteroylglutamic acid + NAD(P)H -> tetrahydropteroylglutamate + NAD(P)+
Cofactors: NADH (utilizes both NADH and NADPH); NADPH (utilizes both NADH and NADPH)
Inhibitors (-): 2,4-diamino-7,8-dihydropteroylglutamic acid; 2,4-Diaminopteridine; 2,4-diaminopteroic acid; 2,4-diaminopteroylglutamic acid; quinonoid 2,4-diamino-7,8-dihydropteroylglutamic acid; quiononoid 2,4-diamino-7,8-dihydropteroylglutamic acid
Ki: 0.022 mM for quinonoid 2,4-diamino-7,8-dihydropteroylglutamic acid; 0.023 mM for 2,4-diamino-7,8-dihydropteroylglutamic acid; 0.024 mM for 2,4-diaminopteroylglutamic acid; 0.0295 mM for 2,4-diaminopteroic acid
Source tissue: liver

Vasudevan, S.G.; Shaw, D.C.; Armarego, W.L.F. Dihydropteridine reductase from Escherichia coli (1988), Biochem. J., 255, 581-588.
Organisms: Escherichia coli
Substrates and products: 6,7-dimethyl-7,8-dihydropteridine + NADPH -> (6R)-L-erythro-6,7-dimethyl-5,6,7,8-tetrahydrobiopterin + NADP+; K3Fe(CN)6 + NAD(P)H -> K4Fe(CN)6 + NAD(P)+; quinonoid 6,7-dimethyl-7,8-(6H)-dihydropterin + NAD(P)H -> 6,7-dimethyl-5,6,7,8-tetrahydropterin + NAD(P)+; quinonoid 6-methyl-7,8-(6H)-dihydropterin + NAD(P)H -> 6-methyl-5,6,7,8-tetrahydropterin + NAD(P)+; quinonoid 7,8-(6H)-dihydrobiopterin + NAD(P)H -> 5,6,7,8-tetrahydrobiopterin + NAD(P)+ (enzyme also has pterin-independent NADH and NADPH oxidoreductase activity with potassium ferricyanide); quinonoid dihydrobiopterin + NADH + H+ -> 6R-(1'R,2'R)-5,6,7,8-tetrahydrobiopterin + NAD+; quinonoid dihydromonapterin + NAD(P)H -> tetrahydromonapterin + NAD(P)+; quinonoid dihydroneopterin + NAD(P)H -> tetrahydroneopterin + NAD(P)+; quinonoid-6-methyl-7,8-dihydrobiopterin + NADH + H+ <=> 6-methyl-7,8-dihydropterin + NAD+
Cofactors: FAD (contains bound FAD); NADH (utilizes both NADH and NADPH); NADPH (utilizes both NADH and NADPH)
Inhibitors (-): methotrexate (competitive vs. quinoid 6-methyl-7,8-dihydropterin)
Ki: 0.26 mM for methotrexate
KM: 0.091 mM for NADH; 0.128 mM for quinonoid-6-methyl-7,8-dihydrobiopterin; 0.226 mM for quinonoid dihydrobiopterin; 0.29 mM for NADPH; 0.525 mM for quinonoid-6,7-dimethyl-7,8-dihydropterin; 1.05 mM for Quinonoid dihydroneopterin; 1.32 mM for Quinonoid dihydromonapterin
Specific activity: 20.7 µmol/min/mg
Subunits: dimer (2 * 27000, SDS-PAGE); dimer (2 * 27000)
Molecular weight: 27000 Da (2 * 27000, SDS-PAGE); 27000 Da (2 * 27000); 54000 Da (gel filtration)

Webber, S.; Hural, J.A.; Whiteley, J.M. Multiple forms of rat-liver dihydropteridine reductase identified by their differing isoelectric points (1986), Arch. Biochem. Biophys., 248, 358-367.
Organisms: Rattus norvegicus
Protein: multiple forms: I, II, II
Substrates and products: quinonoid dihydrobiopterin + NADH + H+ -> 6R-(1'R,2'R)-5,6,7,8-tetrahydrobiopterin + NAD+
KM: 0.0025 mM for quinonoid dihydrobiopterin (enzyme form III); 0.0028 mM for quinonoid dihydrobiopterin (enzyme form I); 0.00285 mM for quinonoid dihydrobiopterin (enzyme form II); 0.0037 mM for NADH (enzyme form III); 0.00441 mM for NADH (enzyme form II); 0.0055 mM for NADH (enzyme form I)
Source tissue: liver
Subunits: dimer (2 * 25500, SDS-PAGE); dimer (alpha,alpha, 2 * 25500, alpha,beta, 2 * 25500, beta,beta, 2 * 25500, 2 distinct subunits alpha and beta identified, the forms I, II and III represent three different dimeric combinations, SDS-PAGE)
Molecular weight: 25500 Da (2 * 25500, SDS-PAGE); 25500 Da (alpha,alpha, 2 * 25500, alpha,beta, 2 * 25500, beta,beta, 2 * 25500, 2 distinct subunits alpha and beta identified, the forms I, II and III represent three different dimeric combinations, SDS-PAGE); 51000 Da (gel filtration)
Stability: stable to freezing at -70°C and thawing
Storage: 4°C, stable for up to 2 weeks

Nakanishi, N.; Hasegawa, H.; Yamada, S.; Akino, M. Purification and physicochemical properties of NADPH-specific dihydropteridine reductase from bovine and human livers (1986), J. Biochem., 99, 635-644.
Organisms: Bos taurus, Homo sapiens
Cofactors: NADH [Homo sapiens]; NADH (liver: 2 distinct dihydropteridine reductases which catalyze the conversion of the quinonoid dihydropteridine to tetrahydropterin: NADH-dihydropteridine reductase, DPR, utilizes NADH as a better substrate than NADPH, NADPH-specific dihydropteridine reductase, TPR, shows strict specificity for NADPH) [Bos taurus]; NADPH [Homo sapiens]; NADPH (liver: 2 distinct dihydropteridine reductases which catalyze the conversion of the quinonoid dihydropteridine to tetrahydropterin: NADH-dihydropteridine reductase, DPR, utilizes NADH as a better substrate than NADPH, NADPH-specific dihydropteridine reductase, TPR, shows strict specificity for NADPH) [Bos taurus]
Specific activity: 0.706 µmol/min/mg (NADPH-specific liver enzyme) [Homo sapiens]; 0.972 µmol/min/mg (NADPH-specific liver enzyme) [Bos taurus]
Source tissue: liver [Homo sapiens, Bos taurus]
Subunits: dimer (2 * 35000, NADPH-specific liver enzyme, SDS-PAGE) [Homo sapiens, Bos taurus]
Molecular weight: 35000 Da (2 * 35000, NADPH-specific liver enzyme, SDS-PAGE) [Homo sapiens, Bos taurus]; 65000 Da (equilibrium centrifugation, NADPH-specific liver enzyme) [Bos taurus]; 68000 Da (NADPH-specific enzyme, gel filtration) [Bos taurus]; 69000 Da (NADPH-specific liver enzyme, gel filtration) [Homo sapiens]
Names used: enzyme is not identical with dihydrofolate reductase [Homo sapiens, Bos taurus]; NADPH-specific dihydropteridine reductase and NADH-dihydropteridine reductase have no common antigenic determinants, and show different physicochemical properties [Homo sapiens, Bos taurus]

Nakanishi, N.; Hasegawa, H.; Akino, M.; Yamada, S. Catalytic properties of NADPH-specific dihydropteridine reductase from bovine liver (1986), J. Biochem., 99, 645-652.
Organisms: Bos taurus
Substrates and products: quinonoid 6-methyl-7,8-(6H)-dihydropterin + NAD(P)H -> 6-methyl-5,6,7,8-tetrahydropterin + NAD(P)+; quinonoid 7,8-(6H)-dihydrobiopterin + NAD(P)H -> 5,6,7,8-tetrahydrobiopterin + NAD(P)+
Cofactors: NADH (liver: 2 distinct dihydropteridine reductases which catalyze the conversion of the quinonoid dihydropteridine to tetrahydropterin: NADH-dihydropteridine reductase, DPR, utilizes NADH as a better substrate than NADPH, NADPH-specific dihydropteridine reductase, TPR, shows strict specificity for NADPH); NADPH (liver: 2 distinct dihydropteridine reductases which catalyze the conversion of the quinonoid dihydropteridine to tetrahydropterin: NADH-dihydropteridine reductase, DPR, utilizes NADH as a better substrate than NADPH, NADPH-specific dihydropteridine reductase, TPR, shows strict specificity for NADPH)
Inhibitors (-): 2,6-dichlorophenolindophenol (inhibition of NADPH-specific enzyme); aminopterin (0.025 mM, 50% inhibition of NADH-specific enzyme, 1 mM, 50% inhibition of NADPH-specific enzyme); L-thyroxine (mixed-type inhibition); methopterin (0.038 mM, 50% inhibition of NADH-specific enzyme; 0.7 mM, 50% inhibition of NADPH-specific enzyme); NADP+ (competitive vs. NADPH)
Ki: 0.0032 mM for NADP+; 0.016 mM for L-thyroxine
KM: 0.0011 mM for tetrahydrobiopterin (NADH-specific liver enzyme, cofactor NADPH); 0.0014 mM for 6-methyl-tetrahydropterin (NADPH-specific liver enzyme, cofactor NADPH); 0.0014 mM for NADPH (NADPH specific liver enzyme, substrate 6-methyl-tetrahydropterin); 0.0015 mM for NADH (NADH-specific liver enzyme, substrate tetrahydrobiopterin); 0.0016 mM for tetrahydrobiopterin (NADH-specific liver enzyme, cofactor NADH); 0.0017 mM for NADPH (NADPH specific liver enzyme, substrate tetrahydrobiopterin); 0.0056 mM for 6-methyl-tetrahydropterin (NADH-specific liver enzyme, cofactor NADH); 0.0058 mM for 6-methyl-tetrahydropterin (NADH-specific liver enzyme, cofactor NADPH); 0.0068 mM for tetrahydrobiopterin (NADPH-specific liver enzyme, cofactor NADPH); 0.013 mM for 6-methyl-tetrahydropterin (NADPH-specific liver enzyme, cofactor NADH); 0.074 mM for NADH (NADH specific liver enzyme, substrate tetrahydrobiopterin); 0.095 mM for NADPH (NADH specific liver enzyme, substrate 6-methyl-tetrahydropterin); 2.9 mM for NADH (NADPH specific liver enzyme, substrate 6-methyltetrahydropterin)
Source tissue: liver

Su, Y.; Varughese, K.I.; Xuong, N.H.; Bray, T.L.; Roche, D.J.; Whiteley, J.M. The crystallographic structure of a human dihydropteridine reductase NADH binary complex expressed in Escherichia coli by a cDNA constructed from its rat homologue (1993), J. Biol. Chem., 268, 26836-26841.
Organisms: Homo sapiens
Substrates and products: 6,7-dihydropteridine + NADH -> (6R)-L-erythro-5,6,7,8-tetrahydrobiopterin + NAD+; 6,7-dimethyl-7,8-dihydropterin + NADPH + H+ -> 6,7-dimethyl-5,6,7,8-tetrahydropterin + NADP+; quinoid dihydrobiopterin + NAD(P)H -> tetrahydrobiopterin + NAD(P)+; quinonoid dihydrobiopterin + NADH + H+ -> 6R-(1'R,2'R)-5,6,7,8-tetrahydrobiopterin + NAD+
KM: 0.00015 mM for quinonoid 7,8-dihydrobiopterin (recombinant enzyme); 0.009 mM for NADH (recombinant enzyme); 0.018 mM for quinonoid 2-amino-4-hydroxy-6,7-dimethyl-7,8-dihydropteridine (recombinant enzyme); 0.135 mM for NADPH (recombinant enzyme)
kcat: 17 s-1 for NADH (recombinant enzyme); 17 s-1 for quinoid 7,8-dihydrobiopterin (recombinant enzyme); 20 s-1 for NADPH (recombinant enzyme); 162 s-1 for quinoid 2-amino-4-hydroxy-6,7-dimethyl-7,8-dihydropteridine (recombinant enzyme)
Specific activity: 412 µmol/min/mg (recombinant enzyme)
Crystal structure: hanging drop vapour diffusion, polyethylene glycol 4500, various concentrations of Tris phosphate buffer, pH 7.8, 8% methanol and 1 mM beta-mercaptoethanol, 2.5 A resolution

Varughese, K.I.; Xuong, N.H.; Whiteley, J.M. Structural and mechanistic implications of incorporating naturally occurring aberrant mutations of human dihydropteridine reductase into a rat model (1994), Int. J. Pept. Protein Res., 44, 278-287.
Organisms: Homo sapiens
Specific activity: 56 µmol/min/mg (T119 insert mutant enzyme); 300 µmol/min/mg (W104G mutant enzyme)
Variants: G19D (completely inactive); T119insert (reduced activity); W104G (similar activity as wild-type)
Cloning: expression of wild-type, G19D, W104G and T119insert mutant enzymes in Escherichia coli
Purification: recombinant wild-type, G19D, W104G and T119insert mutant enzymes

Varughese, K.I.; Xuong, N.H.; Kiefer, P.M.; Matthews, D.A.; Whiteley, J.M. Structural and mechanistic characteristics of dihydropteridine reductase: a member of the Tyr-(Xaa)3-Lys-containing family of reductases and dehydrogenases (1994), Proc. Natl. Acad. Sci. USA, 91, 5582-5586.
Organisms: Rattus norvegicus
Reaction and mechanism: a 5,6,7,8-tetrahydropteridine + NAD(P)+ = a 6,7-dihydropteridine + NAD(P)H + H+ (structural and mechanistic characteristics)
Variants: Y146F (2 orders of magnitude lower kcat than the wild-type enzyme)

Zhang, H.P.; Yang, N.; Armarego, W.L.F. In vitro mutagenesis of human dihydropteridine reductase at the active site and at altered sites found in the reductases of deficient children (1996), Pteridines, 7, 123-136.
Organisms: Homo sapiens
Substrates and products: 6,7-dihydropteridine + NADH -> (6R)-L-erythro-5,6,7,8-tetrahydrobiopterin + NAD+; quinoid 6-methyl-7,8-dihydropterin + NADH + H+ <=> 6-methyl-5,6,7,8-tetrahydropterin + NAD+; quinoid dihydrobiopterin + NAD(P)H -> tetrahydrobiopterin + NAD(P)+; quinonoid 6-methyl-7,8-dihydropterin + NADH + H+ <=> 6-methyl-5,6,7,8-tetrahydropterin + NAD+; quinonoid 7,8-dihydropterin + NADH + H+ <=> 5,6,7,8-tetrahydropterin + NAD+; quinonoid 7,8-dihydropterin + NADPH + H+ <=> 5,6,7,8-tetrahydropterin + NADP+; quinonoid dihydrobiopterin + NADH + H+ -> 6R-(1'R,2'R)-5,6,7,8-tetrahydrobiopterin + NAD+
KM: 0.0009 mM for quinonoid-7,8-dihydrobiopterin (recombinant wild-type enzyme); 0.0009 mM for quinonoid 7,8-dihydropterin (recombinant wild-type enzyme); 0.002 mM for NADH (recombinant Y150S glutathione-S-transferase fusion mutant enzyme); 0.002 mM for NADH (recombinant Y150K glutathione-S-transferase fusion mutant enzyme); 0.0024 mM for NADH (recombinant Y150F mutant enzyme); 0.004 mM for quinonoid-7,8-dihydrobiopterin (recombinant Y150H mutant enzyme); 0.0043 mM for NADH (recombinant Y150H mutant enzyme); 0.0044 mM for NADH (recombinant Y150E glutathione-S-transferase fusion mutant enzyme); 0.0049 mM for NADH (recombinant Y150S mutant enzyme); 0.0049 mM for quinonoid 6-methyl-7,8-dihydropterin (recombinant wild-type glutathione-S-transferase fusion enzyme); 0.005 mM for NADH (recombinant Y150F glutathione-S-transferase fusion mutant enzyme); 0.0059 mM for NADH (recombinant Y150H glutathione-S-transferase fusion mutant enzyme); 0.0062 mM for quinonoid 6-methyl-7,8-dihydropterin (recombinant G151S mutant enzyme); 0.0064 mM for NADH (recombinant Y150E mutant enzyme); 0.0075 mM for quinonoid 7,8-dihydropterin (recombinant G151S mutant enzyme); 0.0114 mM for NADH (recombinant wild-type glutathione-S-transferase fusion enzyme); 0.0172 mM for NADH (recombinant wild-type enzyme); 0.0181 mM for quinonoid 6-methyl-7,8-dihydropterin (recombinant wild-type enzyme); 0.0305 mM for quinonoid-7,8-dihydrobiopterin (recombinant Y150S mutant enzyme); 0.0593 mM for quinonoid-7,8-dihydrobiopterin (recombinant Y150F mutant enzyme); 0.0819 mM for quinonoid 6-methyl-7,8-dihydropterin (recombinant Y150H mutant enzyme); 0.0874 mM for quinonoid 6-methyl-7,8-dihydropterin (recombinant Y150H glutathione-S-transferase fusion mutant enzyme); 0.0988 mM for quinonoid 6-methyl-7,8-dihydropterin (recombinant G23D mutant enzyme); 0.144 mM for quinonoid 7,8-dihydropterin (recombinant G23D mutant enzyme); 0.149 mM for quinonoid 6-methyl-7,8-dihydropterin (recombinant Y150E glutathione-S-transferase fusion mutant enzyme); 0.165 mM for quinonoid 6-methyl-7,8-dihydropterin (recombinant Y150F glutathione-S-transferase fusion mutant enzyme); 0.2 mM for NADH (recombinant G23D mutant enzyme); 0.252 mM for quinonoid-7,8-dihydrobiopterin (recombinant Y150E mutant enzyme); 0.276 mM for NADH (recombinant G151S mutant enzyme); 0.283 mM for quinonoid 6-methyl-7,8-dihydropterin (recombinant Y150S mutant enzyme); 0.33 mM for quinonoid 6-methyl-7,8-dihydropterin (recombinant Y150K glutathione-S-transferase fusion mutant enzyme); 0.406 mM for quinonoid 6-methyl-7,8-dihydropterin (recombinant Y150S glutathione-S-transferase fusion mutant enzyme); 0.434 mM for quinonoid 6-methyl-7,8-dihydropterin (recombinant Y150E mutant enzyme); 0.48 mM for quinonoid 6-methyl-7,8-dihydropterin (recombinant Y150F mutant enzyme)
kcat: 0.3 s-1 for quinoid 6-methyl-7,8-dihydropterin (recombinant G23D mutant enzyme); 2.3 s-1 for quinoid 6-methyl-7,8-dihydropterin (recombinant Y150E glutathione-S-transferase fusion mutant enzyme); 6.7 s-1 for quinoid 6-methyl-7,8-dihydropterin (recombinant Y150K glutathione-S-transferase fusion mutant enzyme); 7.3 s-1 for quinoid 6-methyl-7,8-dihydropterin (recombinant Y150E mutant enzyme); 7.7 s-1 for quinoid 6-methyl-7,8-dihydropterin (recombinant Y150F glutathione-S-transferase fusion mutant enzyme); 15.3 s-1 for quinoid 6-methyl-7,8-dihydropterin (recombinant Y150F mutant enzyme); 15.7 s-1 for quinoid 7,8-dihydropterin (recombinant G23D mutant enzyme); 16.7 s-1 for quinoid 7,8-dihydrobiopterin (recombinant Y150E mutant enzyme); 31 s-1 for quinoid 6-methyl-7,8-dihydropterin (recombinant wild-type glutathione-S-transferase fusion enzyme); 35.8 s-1 for quinoid 6-methyl-7,8-dihydropterin (recombinant Y150S mutant enzyme); 42 s-1 for quinoid 6-methyl-7,8-dihydropterin (recombinant Y150S glutathione-S-transferase fusion mutant enzyme); 42.2 s-1 for quinoid 7,8-dihydrobiopterin (recombinant Y150H mutant enzyme); 44.5 s-1 for quinoid 7,8-dihydrobiopterin (recombinant wild-type enzyme); 44.5 s-1 for quinoid 7,8-dihydropterin (recombinant wild-type enzyme); 49.6 s-1 for quinoid 6-methyl-7,8-dihydropterin (recombinant Y150H mutant enzyme); 50.3 s-1 for quinoid 7,8-dihydrobiopterin (recombinant Y150S mutant enzyme); 51.2 s-1 for quinoid 7,8-dihydropterin (recombinant G151S mutant enzyme); 52.2 s-1 for quinoid 7,8-dihydrobiopterin (recombinant Y150F mutant enzyme); 60 s-1 for quinoid 6-methyl-7,8-dihydropterin (recombinant Y150H glutathione-S-transferase fusion mutant enzyme); 107 s-1 for quinoid 6-methyl-7,8-dihydropterin (recombinant G151S mutant enzyme); 227 s-1 for quinoid 6-methyl-7,8-dihydropterin (recombinant wild-type enzyme)
Variants: G151S (mutation found in children suffering from phenylketonuria due to enzyme deficiency); G23D (mutation found in children suffering from phenylketonuria due to enzyme deficiency, inactive mutant enzyme); Y150E (lower kcat with 6-methyl-7,8-dyhydropterin than wild-type); Y150F (lower kcat with 6-methyl-7,8-dyhydropterin than wild-type); Y150H (lower kcat with 6-methyl-7,8-dyhydropterin than wild-type); Y150K (lower kcat with 6-methyl-7,8-dyhydropterin than wild-type); Y150S (lower kcat with 6-methyl-7,8-dyhydropterin than wild-type)
Cloning: expression of wild-type, Y150H, Y150S, Y150F, Y150E, Y150K, G151S and G23D in Escherichia coli
Purification: wild-type and recombinant Y150H, Y150S, Y150F, Y150E, Y150K, G151S and G23D mutant enzymes

Kiefer, P.M.; Varughese, K.I.; Su, Y.; Xuong, N.H.; Chang, C.F.; Gupta, P.; Bray, T.; Whiteley, J.M. Altered structural and mechanistic properties of mutant dihydropteridine reductases (1996), J. Biol. Chem., 271, 3437-3444.
Organisms: Rattus norvegicus
Substrates and products: quinoid dihydrobiopterin + NAD(P)H -> tetrahydrobiopterin + NAD(P)+; quinonoid dihydrobiopterin + NADH + H+ -> 6R-(1'R,2'R)-5,6,7,8-tetrahydrobiopterin + NAD+
KM: 0.0009 mM for quinonoid dihydrobiopterin (Y146F mutant enzyme); 0.01 mM for NADH (Y146F mutant enzyme); 0.012 mM for NADH (W86I mutant enzyme); 0.013 mM for NADH (recombinant wild-type enzyme); 0.017 mM for NADH (Y146H mutant enzyme); 0.02 mM for quinonoid dihydrobiopterin (A133S mutant enzyme); 0.021 mM for NADH (K150I mutant enzyme); 0.023 mM for quinonoid dihydrobiopterin (Y146H mutant enzyme); 0.025 mM for NADH (A133S mutant enzyme); 0.026 mM for quinonoid dihydrobiopterin (K150I mutant enzyme); 0.027 mM for quinonoid dihydrobiopterin (recombinant wild-type enzyme); 0.027 mM for NADH (Y146F/K150Q double mutant enzyme); 0.029 mM for NADH (K150Q mutant enzyme); 0.03 mM for quinonoid dihydrobiopterin (D37I mutant enzyme); 0.033 mM for quinonoid dihydrobiopterin (K150Q mutant enzyme); 0.036 mM for NADH (D37I mutant enzyme); 0.039 mM for quinonoid dihydrobiopterin (K150M mutant enzyme); 0.041 mM for quinonoid dihydrobiopterin (Y146F/K150Q double mutant enzyme); 0.07 mM for quinonoid dihydrobiopterin (W86I mutant enzyme)
kcat: 1.7 s-1 for quinoid dihydrobiopterin (Y146F mutant enzyme); 23 s-1 for quinoid dihydrobiopterin (Y146H mutant enzyme); 26 s-1 for quinoid dihydrobiopterin (K150M mutant enzyme); 36 s-1 for quinoid dihydrobiopterin (D37I mutant enzyme); 64 s-1 for quinoid dihydrobiopterin (W86I mutant enzyme); 64 s-1 for quinoid dihydrobiopterin (K150I mutant enzyme); 76 s-1 for quinoid dihydrobiopterin (Y146F/K150Q double mutant enzyme); 90 s-1 for quinoid dihydrobiopterin (K150Q mutant enzyme); 149 s-1 for quinoid dihydrobiopterin (A133S mutant enzyme); 153 s-1 for quinoid dihydrobiopterin (recombinant wild-type enzyme)
Variants: A133S (similar kcat for quinonoid dihydrobiopterin as wild-type); D37I (lower kcat for quinonoid dihydrobiopterin than wild-type); K150I (lower kcat for quinonoid dihydrobiopterin than wild-type); K150M (lower kcat for quinonoid dihydrobiopterin than wild-type); K150Q (lower kcat for quinonoid dihydrobiopterin than wild-type); N186A (lower kcat for quinonoid dihydrobiopterin than wild-type); W86I (lower kcat for quinonoid dihydrobiopterin than wild-type); Y146F (almost no activity with quinonoid dihydrobipterin); Y146F/K150Q (lower kcat for quinonoid dihydrobiopterin than wild-type); Y146H (lower kcat for quinonoid dihydrobiopterin than wild-type)
pH optimum: 7 (recombinant wild-type, D37I, W86I, Y146F, Y146H, K150Q, K150I, K150M, N186A, A133S and Y146F/K150Q mutant enzymes)
Crystal structure: hanging drop vapour diffusion, polyethylene glycol 4500, Tris phosphate, pH 7.8, 10% methanol, 4°C, crystals of binary complexes with NADH of recombinant wild-type, W86I, Y146F, Y146H, Y146F/K150Q and A133S mutant enzymes, 2.1-2.3 A resolution
Cloning: expression of wild-type and several mutants in Escherichia coli
Purification: recombinant wild-type and several mutant enzymes